# References for The TransMembrane Protein Tmem160 (Tmem160) Family (TC 8.A.184)

Segelcke, D., H.K. Fischer, M. Hütte, S. Dennerlein, F. Benseler, N. Brose, E.M. Pogatzki-Zahn, and M. Schmidt. (2021). Tmem160 contributes to the establishment of discrete nerve injury-induced pain behaviors in male mice. Cell Rep 37: 110152.